MNXR132776: peroxidase

Reaction: nitrite (MNXM107) + N-Acetyl-L-tryptophanamide (MNXM164941) + H2O2 (MNXM732620) = nitro compound (MNXM64718) + H2O (WATER)
Not balanced or not checked.
Compounds:
- nitrite (MNXM107; chebi:16301), NO2, charge -1, SMILES O=N[O-]
- N-Acetyl-L-tryptophanamide (MNXM164941; sabiorkM:18832), C13H15N3O2, charge 0, SMILES CC(O)=NC(=O)[C@@H](N)CC1=CNC2=CC=CC=C12
- H2O2 (MNXM732620; chebi:16240), H2O2, charge 0, SMILES [H]OO[H]
- nitro compound (MNXM64718; chebi:35715)
- H2O (WATER; mnx:WATER), H2O, charge 0, SMILES [H]O[H]
EC numbers: 1.11.1.7 (peroxidase)

The same reaction in each source database:
- SABIO-RK 6528: H2O2 + Nitrite + N-Acetyl-L-tryptophanamide = H2O + Nitro compound
